Causal activity model. Organism: Homo sapiens.

1. protein serine/threonine kinase activator activity, enabled by RHEB [PMID 15854902, PMID 29236692]
   input: MTOR [PMID 15854902, PMID 29236692]
   occurs in: lysosomal membrane [PMID 24529379]
   part of: positive regulation of TORC1 signaling (part of cellular response to nutrient levels) [PMID 29236692]
   directly positively regulates (+) step 7 (MTOR protein serine/threonine kinase activity) [PMID 15854902, PMID 29236692]

2. AMP-activated protein kinase activity, enabled by PRKAA1 [PMID 18439900, PMID 37541260]
   input: RPTOR [PMID 18439900, PMID 37541260]
   part of: negative regulation of TORC1 signaling (part of cellular response to glucose starvation) [PMID 18439900]
   provides input for step 5 (YWHAZ protein sequestering activity) [PMID 18439900]
   removes input for (-) step 4 (OGT protein O-acetylglucosaminyltransferase activity) [PMID 37541260]

3. AMP-activated protein kinase activity, enabled by PRKAA2 [PMID 18439900, PMID 37541260]
   input: RPTOR [PMID 18439900, PMID 37541260]
   part of: negative regulation of TORC1 signaling (part of cellular response to glucose starvation) [PMID 18439900]
   provides input for step 5 (YWHAZ protein sequestering activity) [PMID 18439900]
   removes input for (-) step 4 (OGT protein O-acetylglucosaminyltransferase activity) [PMID 37541260]

4. protein O-acetylglucosaminyltransferase activity, enabled by OGT [PMID 37541260]
   input: RPTOR [PMID 37541260]
   part of: positive regulation of TORC1 signaling [PMID 37541260]

5. protein sequestering activity, enabled by YWHAZ [PMID 18439900]
   input: RPTOR [PMID 18439900]
   part of: negative regulation of TORC1 signaling (part of cellular response to glucose starvation) [PMID 18439900]
   directly negatively regulates (-) step 6 (RPTOR enzyme-substrate adaptor activity) [PMID 18439900]

6. enzyme-substrate adaptor activity, enabled by RPTOR [PMID 12747827]
   occurs in: lysosomal membrane [PMID 31601764]
   part of: TORC1 signaling (part of cellular response to nutrient levels) [PMID 12747827]
   directly positively regulates (+) step 7 (MTOR protein serine/threonine kinase activity) [PMID 12747827]

7. protein serine/threonine kinase activity, enabled by MTOR [PMID 29750193]
   occurs in: lysosomal membrane [PMID 30956113]
   part of: TORC1 signaling (part of cellular response to nutrient levels) [PMID 29750193]

Gene products: MTOR, OGT, PRKAA1, PRKAA2, RHEB, RPTOR, YWHAZ

Model: Inhibition of the canonical mTORC1 signaling via phosphorylation of RPTOR by AMPK in response to glucose starvation (Human)